E3 ubiquitin ligase: TRIM65 (tripartite motif containing 65)
Species: Homo sapiens
Database: UbiBrowser, known E3 ligase substrates
Description: E3 family: RING

Substrates (5):
- ANXA2 (annexin A2): Collectively, our results suggest that the overexpression of TRIM65 has an essential oncogenic role via ubiquitination of ANXA2 in UCB pathogenesis, and that such could be used as a novel prognostic marker and/or therapeutic target for UCB.; PMID 30075204
- VCAM1 (vascular cell adhesion molecule 1): Expression of wild-type TRIM65, but not expression of a TRIM65 mutant that lacks E3 ubiquitin ligase function in endothelial cells, promotes VCAM-1 ubiquitination and degradation, whereas small interference RNA-mediated knocking down of TRIM65 attenuates VCAM-1 protein degradation; PMID 31310649
- TNRC6A (trinucleotide repeat containing adaptor 6A): Ubiquitination assays demonstrate that TRIM65 is an ubiquitin E3 ligase for TNRC6 proteins; PMID 24778252
- IFIH1 (interferon induced with helicase C domain 1): Here, we show that TRIM65 specifically interacts with MDA5 and promotes K63-linked ubiquitination of MDA5 at lysine 743, which is critical for MDA5 oligomerization and activation.; PMID 28031478
- ARHGAP35 (Rho GTPase activating protein 35): Ubiquitin ligase TRIM65 promotes colorectal cancer metastasis by targeting ARHGAP35 for protein degradation.; PMID 31332286
